18-Hydroxycorticosterone + Reduced adrenal ferredoxin + Oxygen <=> Aldosterone + Oxidized adrenal ferredoxin + 2 H2O
KEGG reaction R03263

[Equation]
18-Hydroxycorticosterone + Reduced adrenal ferredoxin + Oxygen <=> Aldosterone + Oxidized adrenal ferredoxin + 2 H2O

[Compounds]
* H2O (C00001, H2O)
* Oxygen (C00007, O2)
* Reduced adrenal ferredoxin (C00662)
* Oxidized adrenal ferredoxin (C00667)
* 18-Hydroxycorticosterone (C01124, C21H30O5)
* Aldosterone (C01780, C21H28O5)

[Substrate-product pairs]
* 18-Hydroxycorticosterone / Aldosterone (RC00893)

[Pathways]
* Steroid hormone biosynthesis (map00140)
* Metabolic pathways (map01100)

[Modules]
* C21-Steroid hormone biosynthesis, progesterone => corticosterone/aldosterone (M00108)

[Enzymes]
* 1.99.1.8 Deleted entry (EC 1.14.15.4)
* corticosterone 18-monooxygenase (EC 1.14.15.5)

[Orthologs]
* steroid 11beta-monooxygenase / corticosterone 18-monooxygenase (CYP11B2, K07433): human CYP11B2

[Cross-references]
* RHEA: 50795

[References]
* Roumen L et al. Application of a ligand-based theoretical approach to derive conversion paths and ligand conformations in CYP11B2-mediated aldosterone formation. J Comput Chem 32:2441-8 (2011) PMID:21598279
